# ADAM17-GPR50 complex

Organism: Homo sapiens
Source: CORUM
Cell line: HepG2 cells
Purification: coimmunoprecipitation
Reference: PMID 32405532

GPR50 knockdown was found to reduce Hepatocellular carcinoma (HCC) progression by inactivating Notch signaling in a ligand-independent manner through a disintegrin and metalloproteinase metallopeptidase domain 17 (ADAM17), a proteolytic enzyme that cleaves the Notch receptor, which was corroborated by GPR50 overexpression in hepatocytes. GPR50 silencing also downregulated transcription and translation of ADAM17 through the AKT/specificity protein-1 (SP1) signaling axis. GPR50 was found to directly interact with ADAM17. Overall, the study demonstrates a GPR50-mediated regulation of the ADAM17-Notch signaling pathway (PMID: 32405532).

Subunits (2):
- GPR50 (G protein-coupled receptor 50): Melatonin-related receptor
- ADAM17 (ADAM metallopeptidase domain 17): Disintegrin and metalloproteinase domain-containing protein 17

Functions: G protein-coupled receptor signaling pathway; regulation of Notch signaling pathway
Disease: G-protein-coupled receptor 50 (GPR50) is overexpressed in Hepatocellular carcinoma (HCC) (PMID: 32405532).
